Catechol Degradation

ModelSEED biochemistry holds 24 reactions in this class.

Broader classes: Aromatic Compound Degradation; Degradation/Utilization/Assimilation

Pathways whose reactions all fall in this class (10):
- 2-hydroxypenta-2,4-dienoate degradation (4 reactions)
- 3-oxoadipate degradation (2 reactions)
- aromatic compounds degradation via β-ketoadipate (11 reactions)
- catechol degradation I (meta-cleavage pathway) (7 reactions)
- catechol degradation II (meta-cleavage pathway) (11 reactions)
- catechol degradation III (ortho-cleavage pathway) (8 reactions)
- catechol degradation to β-ketoadipate (6 reactions)
- catechol degradation to 2-hydroxypentadienoate I (3 reactions)
- catechol degradation to 2-hydroxypentadienoate II (7 reactions)
- protocatechuate degradation II (ortho-cleavage pathway) (4 reactions)